Protein: Ubtf (upstream binding transcription factor, RNA polymerase I)
Species: Mus musculus
Database: PhosphoSitePlus regulatory sites
Protein type: DNA-binding; Nucleolus; Transcription factor
UniProt: P25976

Modified sites with a known effect (2):
- S389 phosphorylation: INKKQTTsPASKKPS | process: transcription, altered | PMID 11698641
- S484 phosphorylation: DRGKLPEsPKRAEEI | domain HMG_box_5 | process: transcription, induced | PMID 10202152
